Organism: Plasmodium falciparum 3D7
Source: Malaria Parasite Metabolic Pathways (MPMP)

Proteins in the map:
- PF3D7_0206800: merozoite surface protein 2
- PF3D7_0207000: merozoite surface protein 4
- PF3D7_0508000: 6-cysteine protein
- PF3D7_0612700: 6-cysteine protein p12
- PF3D7_0707300: rhoptry-associated membrane antigen
- PF3D7_0930300: merozoite surface protein 1

Pathway name: Proteins associated with detergent-resistant membrane (DRM)

Category: Biochemistry > Post-translational - Other protein modifications
